Reaction: CO2 (MNXM13) + NADP(+) (MNXM5) + R-3-hydroxypalmitoyl-[acyl-carrier protein] (MNXM733096) + acyl carrier protein = myristoyl-[acyl-carrier protein] (MNXM728548) + carboxyacetyl-[acyl-carrier protein] (MNXM731937) + NADPH (MNXM738702)
Not balanced or not checked.

The same reaction in each source database:
- BiGG: R-3-hydroxypalmitoyl-[acyl-carrier protein] + Acyl carrier protein + CO2 CO2 + Nicotinamide adenine dinucleotide phosphate = 2 H+ + Malonyl-[acyl-carrier protein] + Myristoyl-ACP (n-C14:0ACP) + Nicotinamide adenine dinucleotide phosphate - reduced

Names: 3-hydroxy-palmetoyl-ACP synthesis

Source identifiers: BiGG KAS_HP
MetaNetX MNXR100926
